(2S)-pristanoyl-CoA (cpd40809) in ModelSEED biochemistry

formula C40H68N7O17P3S, charge -4; SMILES CC(C)CCCC(C)CCCC(C)CCC[C@H](C)C(=O)SCCNC(=O)CCNC(=O)[C@H](O)C(C)(C)COP(=O)([O-])OP(=O)([O-])OC[C@H]1O[C@@H](n2cnc3c(N)ncnc32)[C@H](O)[C@@H]1OP(=O)([O-])[O-]; InChIKey XYJPSQPVCBNZHT-DHBXAFLLSA-J

Synonyms: 3'-phosphonatoadenosine 5'-{3-[(3R)-3-hydroxy-2,2-dimethyl-4-oxo-4-{[3-oxo-3-({2-[(2S)-2,6,10,14-tetramethylpentadecanoylsulfanyl]ethyl}amino)propyl]amino}butyl] diphosphate}

ChEBI 77099

Formed in:
- (2R)-pristanoyl-CoA <=> (2S)-pristanoyl-CoA (rxn51176)
Consumed in:
- O2 + (2S)-pristanoyl-CoA => H2O2 + (2E)-pristenoyl-CoA (rxn51179)